receptor
Organism: Homo sapiens
Source: ICELLNET, role

Members (472):
ABCA1, ACKR1, ACKR2, ACKR3, ACKR4, ACVR1, ACVR1B, ACVR1C, ACVR2A, ACVR2B, ACVRL1, ADCYAP1R1, ADGRA2, ADGRB1, ADGRB2, ADGRB3, ADGRE5, ADGRG1, ADGRG6, ADGRL1, ADGRL2, ADGRL3, AGTR1, AGTR2, ALCAM, ALK, AMFR, AMHR2, APLNR, AR, AVPR1A, AVPR1B, AVPR2, AXL, BCAM, BMPR1A, BMPR1B, BMPR2, BRS3, C3AR1, C5AR1, C5AR2, CADM1, CADM3, CADM4, CALCR, CALCRL, CCKBR, CCR1, CCR10
CCR2, CCR3, CCR4, CCR5, CCR6, CCR7, CCR8, CCR9, CCRL2, CD160, CD177, CD1D, CD2, CD200R1, CD209, CD22, CD226, CD244, CD248, CD27, CD28, CD320, CD33, CD36, CD38, CD4, CD40, CD44, CD46, CD47, CD5, CD55, CD63, CD69, CD72, CD74, CD80, CD84, CD8A, CD9, CD93, CD96, CDH2, CEACAM1, CEACAM5, CEACAM6, CEACAM8, CELSR2, CELSR3, CHL1
CLEC14A, CMKLR1, CMKLR2, CNTFR, COL13A1, CR1, CR2, CRLF2, CRTAM, CSF1R, CSF2RA, CSF2RB, CSF3R, CSPG4, CTLA4, CX3CR1, CXADR, CXCR1, CXCR2, CXCR3, CXCR4, CXCR5, CXCR6, DCBLD2, DCC, DDR1, DDR2, DIP2A, DSCAM, DSG1, DSG2, DSG3, DSG4, EDA2R, EDAR, EDNRA, EDNRB, EGFR, ENO1, EPHA1, EPHA2, EPHA3, EPHA4, EPHA5, EPHA7, EPHA8, EPHB1, EPHB2, EPHB3, EPHB4
EPHB6, EPOR, ERBB2, ERBB3, ERBB4, ESAM, F11R, FAS, FCGR2B, FCGR3B, FGFR1, FGFR2, FGFR3, FGFR4, FGFRL1, FLT1, FLT3, FLT4, FPR1, FPR2, FPR3, FZD1, FZD10, FZD2, FZD3, FZD4, FZD5, FZD6, FZD7, FZD8, FZD9, GALR2, GALR3, GFRA1, GFRA2, GFRA3, GFRA4, GFRAL, GHR, GPR37, GPR37L1, GPR75, GRPR, GUCY2C, HAVCR1, HAVCR2, HCST, HRH4, ICAM3, ICOS
IFNAR1, IFNAR2, IFNGR1, IFNGR2, IFNLR1, IGDCC3, IGDCC4, IGF1R, IGF2R, IL10RA, IL10RB, IL11RA, IL12RB1, IL12RB2, IL13RA1, IL13RA2, IL15RA, IL17RA, IL17RB, IL17RC, IL17RE, IL18R1, IL18RAP, IL1R1, IL1R2, IL1RAP, IL1RAPL1, IL1RAPL2, IL1RL1, IL1RL2, IL20RA, IL20RB, IL21R, IL22RA1, IL22RA2, IL23R, IL27RA, IL2RA, IL2RB, IL2RG, IL31RA, IL3RA, IL4R, IL5RA, IL6R, IL6ST, IL7R, IL9R, INSR, ISLR2
ITGA1, ITGA10, ITGA11, ITGA2, ITGA2B, ITGA3, ITGA4, ITGA5, ITGA6, ITGA7, ITGA8, ITGA9, ITGAD, ITGAE, ITGAL, ITGAM, ITGAV, ITGAX, ITGB1, ITGB2, ITGB3, ITGB5, ITGB6, ITGB7, JAM2, JAM3, KDR, KIR2DL1, KIR2DL2, KIR2DL3, KIR2DL4, KIR2DL5A, KIR2DL5B, KIR2DS1, KIR2DS2, KIR2DS4, KIR3DL1, KIR3DL2, KIR3DL3, KIR3DS1, KISS1R, KIT, KLRB1, KLRC1, KLRC2, KLRD1, KLRF1, KLRF2, KLRG1, KLRK1
KREMEN1, L1CAM, LAG3, LAIR1, LDLR, LEPR, LGALS1, LGR4, LGR5, LGR6, LIFR, LILRA4, LILRB1, LILRB2, LILRB4, LMBR1L, LRP1, LRP2, LRP4, LRP5, LRP6, LRP8, LSR, LTBR, LTK, LY9, MCAM, MERTK, MET, MFRP, MPL, MPZL1, MRGPRX2, MST1R, MUC1, NCR2, NCR3, NECTIN1, NECTIN3, NEO1, NGFR, NMBR, NOTCH1, NOTCH2, NOTCH3, NOTCH4, NRCAM, NRP1, NRP2, NRXN1
NTRK1, OLR1, OSMR, OXTR, PDCD1, PDGFRA, PDGFRB, PDPN, PIGR, PILRA, PITPNM3, PLAUR, PLG, PLGRKT, PLSCR1, PLSCR4, PLXDC1, PLXDC2, PLXNA1, PLXNA2, PLXNA3, PLXNA4, PLXNB1, PLXNB2, PLXNB3, PLXNC1, PLXND1, PRLR, PRTG, PTCH1, PTCH2, PTH1R, PTH2R, PTPRA, PTPRC, PTPRD, PTPRF, PTPRJ, PTPRK, PTPRM, PTPRS, PTPRT, PTPRU, PTPRZ1, PVR, PVRIG, RAMP1, RAMP2, RAMP3, RECK
RET, ROBO1, ROBO2, ROBO4, ROR1, ROR2, SCARB1, SCD5, SCTR, SDC1, SDC2, SDC4, SELE, SELL, SELP, SIGIRR, SIGLEC10, SIGLEC5, SIRPA, SIRPG, SLAMF1, SLAMF6, SMOC2, SORCS3, SORL1, SORT1, SPN, STX1A, STX3, STX4, TEK, TGFBR1, TGFBR2, TGFBR3, TIE1, TIGIT, TLR2, TLR4, TLR5, TLR6, TLR8, TMIGD2, TNFRSF10A, TNFRSF10B, TNFRSF10C, TNFRSF10D, TNFRSF11A, TNFRSF11B, TNFRSF12A, TNFRSF13B
TNFRSF13C, TNFRSF14, TNFRSF17, TNFRSF18, TNFRSF1A, TNFRSF1B, TNFRSF21, TNFRSF25, TNFRSF4, TNFRSF6B, TNFRSF8, TNFRSF9, TYRO3, UNC5C, VASN, VIPR1, VIPR2, VLDLR, VSIR, VTCN1, WIF1, XCR1